Pathway: glycerol degradation via glycerol kinase pathway
Organism: Marinomonas sp. (strain MWYL1)

Class: Polyol metabolism

Sub-pathway: sn-glycerol 3-phosphate from glycerol
Step 1 of 1: Glycerol kinase, gene glpK (Mmwyl1_3953), UniProt A6W2C1, EC 2.7.1.30
  glycerol + ATP = sn-glycerol 3-phosphate + ADP + H(+) [RHEA:21644]
  Regulation: Inhibited by fructose 1,6-bisphosphate (FBP).
  Evidence for the pathway: by sequence model
